Ortholog: NuA3 HAT complex component NTO1
KEGG ortholog K11380
Symbol: NTO1

Functional classification:
- KEGG Orthology (KO) > Brite Hierarchies > Protein families: genetic information processing > Chromosome and associated proteins
- Chromosome and associated proteins > Eukaryotic type > Histone modification proteins > HAT complexes > NuA3 complex

Genes in model organisms:
- Saccharomyces cerevisiae (budding yeast): NTO1
- Arabidopsis thaliana (thale cress): AT3G14740
- Oryza sativa japonica (Japanese rice): 9271558

References:
- Taverna SD et al. Yng1 PHD finger binding to H3 trimethylated at K4 promotes NuA3 HAT activity at K14 of H3 and transcription at a subset of targeted ORFs. Mol Cell 24:785-96 (2006) doi:10.1016/j.molcel.2006.10.026
